BLK (Homo sapiens): relations recorded in NCI Pathway Interaction Database
Pathway Commons derived these pairs by rule from the database's reactions. Any PMIDs belong to those reactions, and may not test the pair.

BLK catalyses a step that follows the step catalysed by PIP5K1A [PMID 1708307, 8125934, 8316840, 8632828, 8903320, 9115251 and 15 more]; PIP5K1B [PMID 1708307, 8125934, 8316840, 8632828, 8903320, 9115251 and 20 more]; PIP5K1C [PMID 1708307, 8125934, 8316840, 8632828, 8903320, 9115251 and 20 more].